Compound: 4-(4-Deoxy-beta-D-gluc-4-enuronosyl)-D-galacturonate
KEGG compound C04733

Properties:
Formula: C12H16O12
Exact mass: 352.0642
Mol weight: 352.2482

Comment:
Same as: G10586

Cross-references:
PubChem: 7304
ChEBI: 15863
NIKKAJI: J2.753.436H
